Reaction: diphosphate + AMP = ATP + Ubiquitins
Not balanced or not checked.
Compounds:
- diphosphate (MNXM11; chebi:33019), HO7P2, charge -3, SMILES [H]OP(=O)([O-])OP(=O)([O-])[O-]
- AMP (MNXM728294; chebi:456215), C10H12N5O7P, charge -2, SMILES NC1=NC=NC2=C1N=CN2[C@@H]1O[C@H](COP(=O)([O-])[O-])[C@@H](O)[C@H]1O
- ATP (MNXM3; chebi:30616), C10H12N5O13P3, charge -4, SMILES NC1=NC=NC2=C1N=CN2[C@@H]1O[C@H](COP(=O)([O-])OP(=O)([O-])OP(=O)([O-])[O-])[C@@H](O)[C@H]1O
- Ubiquitins (MNXM722353; seedM:cpd28303)

The same reaction in each source database:
- ModelSEED: ATP + Ubiquitins = PPi + AMP

Names: ubiquitin-ubiquitin ligase activity; RXN-10736.c

Source identifiers: ModelSEED rxn28162
MetaNetX MNXR178215
